Pathway figure: Mechanism Involved in Acute Liver Injury Induced by Intestinal Ischemia-Reperfusion
Paper: Mechanism Involved in Acute Liver Injury Induced by Intestinal Ischemia-Reperfusion. Binghui Jin, et al. Front Pharmacol. 2022;13:924695. PMC9185410, F1
Candidate Homo sapiens genes, from OCR of the figure and alias matching: IKBKG, CD40, ARHGEF7, ASCC1, H3P40, IKBKB, CHUK, RELA, SYT1, GORASP1, WNK1, TNF, IL6, ICAM1, ICAM2, ICAM3, ICAM4, ICAM5

Caption: NF-κB signaling pathway.
